Proposed biosynthetic pathway for the production of DOI-derived aminoglycosides
Progress in Aminocyclitol Biosynthesis. Taifo Mahmud. Curr Opin Chem Biol. ;13(2):161-170. PMC2677119, F3

Proposed biosynthetic pathway for the production of DOI-derived aminoglycosides. Multiple protein names above the arrows correspond to homologous enzymes from different pathways (Btr, from the butirosin pathway; Neo, from the neomycin pathway; and Gtm and Gac, from the gentamicin pathway) that catalyze the same reaction. Note that a number of these enzymes are used repetitively in the pathways.
